A human disease entry

[Genes]
  FIP1L1-PDGFRA (deletion) (platelet derived growth factor receptor alpha)
  BCR-PDGFRA (translocation) (platelet derived growth factor receptor alpha)

[Drugs]
  Imatinib mesylate (FIP1L1-PDGFRA positive)

Name of this disease: Chronic eosinophilic leukemia
KEGG disease H01590
Category: Cancer

Chronic eosinophilic leukemia (CEL) is a chronic myeloproliferative disease of unknown etiology in which a clonal proliferation of eosinophilic precursors results in a persistently elevated number of eosinophils in blood, bone marrow or peripheral tissues. In most patients with CEL (about 60%), eosinophils display PDGFRA-fusion genes and related cytogenetic defects. The most commonly detected oncoprotein is FIP1L1/PDGFRA. FIP1L1-PDGFRA is a constitutively activated tyrosine kinase, which is suggested to induce the proliferation of EoL-1 (The eosinophilic leukemia cell line) cells by inducing c-Myc expression at the mRNA level via ERK and JNK signaling pathways.

[Classification]
  Human diseases in ICD-11 classification > 02 Neoplasms > Neoplasms of haematopoietic or lymphoid tissues > Myeloproliferative neoplasms > 2A20  Non mast cell myeloproliferative neoplasms

[Cross-references]
  ICD-11: 2A20.3
  MeSH: C580364

[References]
  Gotlib J et al. The FIP1L1-PDGFRalpha fusion tyrosine kinase in hypereosinophilic syndrome and chronic eosinophilic leukemia: implications for diagnosis, classification, and management. Blood 103:2879-91 (2004) doi:10.1182/blood-2003-06-1824
  Kumar A et al. Chronic eosinophilic leukemia: a case report and review of literature. Indian J Hematol Blood Transfus 23:112-5 (2007) doi:10.1007/s12288-008-0010-2
  Yamada Y et al. Current concepts on the pathogenesis of the hypereosinophilic syndrome/chronic eosinophilic leukemia. Transl Oncogenomics 1:53-63 (2006)
  Gotlib J et al. Eosinophilic disorders: molecular pathogenesis, new classification, and modern therapy. Best Pract Res Clin Haematol 19:535-69 (2006) PMID:16781488 [gene, drug]
  Valent P. Pathogenesis, classification, and therapy of eosinophilia and eosinophil disorders. Blood Rev 23:157-65 (2009) PMID:19246139 [description, marker]
  Ishihara K et al. Mechanisms for the proliferation of eosinophilic leukemia cells by FIP1L1-PDGFRalpha. Biochem Biophys Res Commun 366:1007-11 (2008) doi:10.1016/j.bbrc.2007.12.063
  De Keersmaecker K and Cools J. Chronic myeloproliferative disorders: a tyrosine kinase tale. Leukemia 20:200-5 (2006) doi:10.1038/sj.leu.2404064
